# pheophorbidase
EC 3.1.1.82
Class: Hydrolases > Acting on ester bonds > Carboxylic-ester hydrolases
Systematic name: pheophorbide-a hydrolase
Also called: phedase; PPD

## Reaction
- pheophorbide a + H2O = pyropheophorbide a + methanol + CO2 (overall reaction)
- (1a) pheophorbide a + H2O = C-132-carboxypyropheophorbide a + methanol
- (1b) C-132-carboxypyropheophorbide a = pyropheophorbide a + CO2 (spontaneous)

## Reactions in KEGG
- Pheophorbide a + H2O <=> Pyropheophorbide a + Methanol + CO2 (R08974)
- Pheophorbide a + H2O <=> C-13(2)-Carboxypyropheophorbide a + Methanol (R08975)
- C-13(2)-Carboxypyropheophorbide a <=> Pyropheophorbide a + CO2 (R08976)

## Substrates
- pheophorbide a; H2O; C-132-carboxypyropheophorbide a

## Products
- pyropheophorbide a; methanol; CO2; C-132-carboxypyropheophorbide a

## Pathways
- Porphyrin metabolism (map00860)
- Biosynthesis of secondary metabolites (map01110)

## Comment
- This enzyme forms part of the chlorophyll degradation pathway, and is found in higher plants and in algae. In higher plants it participates in de-greening processes such as fruit ripening, leaf senescence, and flowering. The enzyme exists in two forms: type 1 is induced by senescence whereas type 2 is constitutively expressed [1,2]. The enzyme is highly specific for pheophorbide as substrate (with a preference for pheophorbide a over pheophorbide b) as other chlorophyll derivatives such as protochlorophyllide a, pheophytin a and c, chlorophyll a and b, and chlorophyllide a cannot act as substrates [2]. Another enzyme, called pheophorbide demethoxycarbonylase (PDC), produces pyropheophorbide a from pheophorbide a without forming an intermediate although the precise reaction is not yet known [1].

## Orthologs
- pheophorbidase (PPD, MES16, K13544): Arabidopsis MES16

## History
- EC 3.1.1.82 created 2007

## References
- Suzuki Y et al. Two enzymatic reaction pathways in the formation of pyropheophorbide a. Photosynth Res 74:225-33 (2002) PMID:16228561
- Suzuki Y et al. Characterization and cloning of the chlorophyll-degrading enzyme pheophorbidase from cotyledons of radish. Plant Physiol 140:716-25 (2006) PMID:16384908
- Hortensteiner S. Chlorophyll degradation during senescence. Annu Rev Plant Biol 57:55-77 (2006) PMID:16669755
